WHR1
Organism: Homo sapiens
Modification: phosphorylation
Protein name: Winged helix repair factor 1

Substrates and sites (the sources may list a subunit or partner of the modifying enzyme):
1. NRAS: Ser89 [PhosphoSite, SIGNOR, Sparser; PMID 30712867, 32936431]